RHNO1: pathway-derived functional interactions
Reactome functional interaction network. Organism: Homo sapiens.

- RHNO1 acts on [catalysis] TP53.
- RHNO1 is acted on by [catalysis] ERCC1, ERCC4.
- RHNO1 is functionally linked, without direction, to [same complex, shared input] ATM, ATR, ATRIP, BARD1, BLM, BRCA1, BRIP1, CHEK1, CLSPN, DNA2, EXO1, HUS1, KAT5, MRE11, NBN, RAD1, RAD17, RAD50, RAD51, RAD52, RAD9A, RAD9B, RBBP8, RFC2, RFC3, RFC4, RFC5, RMI1, RMI2, RPA1, RPA2, RPA3, TIMELESS, TIPIN, TOP3A, TOPBP1, WRN.
- RHNO1 is functionally linked, without direction, to [shared input] BRCA2, SEM1.